Chlorobutanol Drug Metabolism (PW132435)

Organism: Homo sapiens
Category: Metabolic

Description:
Chlorobutanol is a drug that is not metabolized by the human body as determined by current research and biotransformer analysis. Chlorobutanol passes through the liver and is then excreted from the body mainly through the kidney.

Proteins:
Solute carrier organic anion transporter family member 1B1 (SLCO1B1, Q9Y6L6)

Compounds and other labels in the diagram:
Liver

References:
PMID 29126136